Relations of Homo sapiens GCGR in Comparative Toxicogenomics Database, through Pathway Commons

GCGR is affected by 1-naphthyl isothiocyanate [PMID 27344345]; Aflatoxin B2 alpha [PMID 30157460]; Copper [PMID 24690739]; O-methyleugenol [PMID 32234424]; S-(1,2-dichlorovinyl)-L-cysteine [PMID 35811015]; aflatoxin B1 [PMID 22100608, 30157460, 32234424]; aldehyde [PMID 25014914]; benzo[a]pyrene [PMID 32234424]; benzo[e]pyrene [PMID 30157460]; butanal [PMID 26079696]; cadmium atom [PMID 31738976]; chlorpromazine [PMID 27344345]; disulfiram [PMID 24690739]; lipopolysaccharide [PMID 35811015]; methapyrilene [PMID 30157460]; naphthalene; pentanal [PMID 26079696]; propanal [PMID 26079696]; sodium arsenite [PMID 29301061, 37682722]; temozolomide [PMID 31758290]; urethane [PMID 28818685]; valproic acid [PMID 29154799].